Reaction: N-(octadecanoyl)-sphing-4-enine (MNXM1092733) + Phosphatidyl choline(plasmodium,C18:1,C18:2) (MNXM1093831) = Diacylglycerol(plasmodium,C18:1,C18:2) (MNXM1092776) + N-(octadecanoyl)-sphing-4-enine-1-phosphocholine (MNXM1094129)
Not balanced or not checked.

The same reaction in each source database:
- BiGG: N-(octadecanoyl)-sphing-4-enine-1-phosphocholine + Diacylglycerol(plasmodium,C18:1,C18:2) = N-(octadecanoyl)-sphing-4-enine + Phosphatidyl choline(plasmodium,C18:1,C18:2)

Names: Sphingomyelin synthase

Source identifiers: BiGG SMSg_18_1_18_0_pchol_18_1_18_2
MetaNetX MNXR162716
